A KEGG ortholog group

Functional classification:
  KEGG Orthology (KO) > Brite Hierarchies > Protein families: signaling and cellular processes > Domain-containing proteins not elsewhere classified
  Domain-containing proteins not elsewhere classified > Fibronectin (FN) domain-containing proteins > Fibronectin type III domain-containing proteins

This ortholog is leucine-rich repeat neuronal protein 4.
KEGG ortholog K24493
Symbol: LRRN4

Genes in model organisms:
  Homo sapiens (human): LRRN4
  Mus musculus (house mouse): Lrrn4
  Rattus norvegicus (rat): Lrrn4

References:
  Kanamori-Katayama M et al. LRRN4 and UPK3B are markers of primary mesothelial cells. PLoS One 6:e25391 (2011) PMID:21984916
